Pathway figure: Biosynthetic pathway of the catecholamines noradrenaline and adrenaline from the aminoacid tyrosine
Paper: Adrenergic regulation of innate immunity: a review. Angela Scanzano, et al. Front Pharmacol. 2015;6:171. PMC4534859, Figure 1

Caption: Biosynthetic pathway of the catecholamines noradrenaline and adrenaline from the aminoacid tyrosine. The synthesizing enzymes are shown to the right of each arrow, while enzyme cofactors are shown to the left (reproduced from the Wikimedia Commons—http://commons.wikimedia.org).
